Metabolic pathway of ApAP leading to hepatotoxic byproducts in overdoses
PMC12640669
